Organism: Neisseria meningitidis serogroup B (strain ATCC BAA-335 / MC58)

Member: Lipoprotein signal peptidase, gene lspA (NMB1832), UniProt P65265, EC 3.4.23.36
  Release of signal peptides from bacterial membrane prolipoproteins. Hydrolyzes -Xaa-Yaa-Zaa-|-(S,diacylglyceryl)Cys-, in which Xaa is hydrophobic (preferably Leu), and Yaa (Ala or Ser) and Zaa (Gly or Ala) have small, neutral side chains.
  Location: Cell inner membrane; Multi-pass membrane protein
  Evidence for the pathway: by sequence model

Pathway: lipoprotein biosynthesis (signal peptide cleavage) (protein modification) in Neisseria meningitidis serogroup B (strain ATCC BAA-335 / MC58).
